Piperazines
organism not stated, Comparative Toxicogenomics Database, MeSH D010879

Interactions in context:
- Piperazines metabolite binds to and results in decreased activity of GRIN2B protein (PMID 19684252)
- Piperazines metabolite binds to and results in decreased activity of GRIN2C protein (PMID 19684252)
- Piperazines metabolite binds to and results in decreased activity of GRIN2D protein (PMID 19684252)
